3-Methylglutaconic Aciduria Type IV (SMP0125672)

Organism: Homo sapiens
Category: Metabolite Pathway / Disease

Summary
3-Methylglutaconic Aciduria Type IV, also called MGA, Type IV and MGA4, is a rare inborn error of metabolism (IEM) and autosomal recessive disorder and caused by a defective methylglutaconyl-CoA hydratase. Methylglutaconyl-CoA hydratase catalyzes the conversion of 3-Methylglutaconyl-CoA into 3-Hydroxy-3-methylglutaryl-CoA which is the substrate of hydroxymethylglutaryl-CoA lyase. This disorder is characterized by increased urinary excretion of 3-methylglutaconic acid. Symptoms of the disorder include poor growth and neurological degression. Currently, there is no effective treatment for 3-MGA type IV.

Proteins
2-oxoisovalerate dehydrogenase subunit beta, mitochondrial (BCKDHB, P21953); 2-oxoisovalerate dehydrogenase subunit alpha, mitochondrial (BCKDHA, P12694); Dihydrolipoyl dehydrogenase, mitochondrial (DLD, P09622); Hydroxymethylglutaryl-CoA lyase, mitochondrial (HMGCL, P35914); Branched-chain-amino-acid aminotransferase, cytosolic (BCAT1, P54687); Lipoamide acyltransferase component of branched-chain alpha-keto acid dehydrogenase complex, mitochondrial (DBT, P11182); Isovaleryl-CoA dehydrogenase, mitochondrial (IVD, P26440); Medium-chain specific acyl-CoA dehydrogenase, mitochondrial (ACADM, P11310); Enoyl-CoA hydratase, mitochondrial (ECHS1, P30084); Methylcrotonoyl-CoA carboxylase subunit alpha, mitochondrial (MCCC1, Q96RQ3); Methylcrotonoyl-CoA carboxylase beta chain, mitochondrial (MCCC2, Q9HCC0); Short-chain specific acyl-CoA dehydrogenase, mitochondrial (ACADS, P16219); Short/branched chain specific acyl-CoA dehydrogenase, mitochondrial (ACADSB, P45954); Isobutyryl-CoA dehydrogenase, mitochondrial (ACAD8, Q9UKU7)

References
PMID 1382150, PMID 19015156, PMID 21104317, PMID 22326532, PMID 2365818, PMID 8651316, PMID 21844576, PMID 1420356, PMID 14702039, PMID 8406489, PMID 3693355, PMID 3278312, PMID 8617516, PMID 8440722